Hnrnpm: innate immunity interactions
Curated in InnateDB. Organism: Mus musculus.

Eed interacts with Hnrnpm (physical association). coimmunoprecipitation, stem cell, embryo, PMID 24457600; affinity chromatography technology, PMID 24457600